ZSCAN1: innate immunity interactions
Curated in InnateDB. Organism: Homo sapiens.

APP physically associates with ZSCAN1 (physical association). protein array, PMID 21832049